MNXR152308: lipopolysaccharide glucosyltransferase I

Reaction: UDP (MNXM1102128) + D-glucosyllipopolysaccharide (MNXM8495) = UDP-alpha-D-glucose (MNXM1364019) + Lipopolysaccharide (MNXM738755)
Not balanced or not checked.
EC numbers: 2.4.1.58 (lipopolysaccharide glucosyltransferase I); 2.4.1.73 (lipopolysaccharide glucosyltransferase II)

The same reaction in each source database:
- SABIO-RK 2033: UDPglucose + Lipopolysaccharide = UDP + D-Glucosyllipopolysaccharide
